Slingshot Family of Phosphatases Mediates Rac1 Regulation of Cofilin Phosphorylation, Laminin-332 Organization, and Motility Behavior of Keratinocytes
The Slingshot Family of Phosphatases Mediates Rac1 Regulation of Cofilin Phosphorylation, Laminin-332 Organization, and Motility Behavior of Keratinocytes. Kristina Kligys, et al. J Biol Chem. ;282(44):32520-32528. PMC2754063, FIGURE 8

Our data indicate that it does so through signaling via Rac1, SSH proteins, 14-3-3 proteins, cofilin, and the actin cytoskeleton.
